Quinacrine
Macaca fuscata, Comparative Toxicogenomics Database, MeSH D011796

Effects on cell and tissue processes:
- Quinacrine inhibits the reaction [Acetylcholine inhibits the reaction [Dinoprost results in increased positive regulation of vasoconstriction]], in Arteries (PMID 12675279)
